glycerol-3-phosphate shuttle

Organism: Homo sapiens
Source: HumanCyc 17.1

Reactions in order:
1. dihydroxyacetone phosphate + H+ + NADH <=> NAD+ + sn-glycerol-3-phosphate (EC 1.1.1.8; 1.1.1.8-RXN)
   enzyme: glycerol-3-phosphate dehydrogenase, encoded by GPD1; evidence: experimental, PMID 16460752, 7772607, 3943520. Note: cytoplasmic glycerol-3-phosphate dehydrogenase (NAD+) consumes NADH during the conversion of glycerone phosphate to sn-glycerol 3-phosphate. This reaction is part of the glycerol-3-phosphate shuttle, which shuttles reducing equivalents from the cytosol to the mitochondria. sn-glycerol 3-phosphate passes through the permeable mitochondrial outer membrane and is reoxidized to glycerone phosphate at the outer surface of the inner mitochondrial membrane by the mitochondrial FAD-dependent mitochondrial glycerol-3-phosphate dehydrogenase subunit. The electrons are transferred to the mitochondrial quinone pool, and the glycerone phosphate is channeled back to the cytosol. The human enzyme has been purified from placenta [PMID 3943520]. cDNA encoding the human cytoplasmic glycerol-3-phosphate dehydrogenase (NAD+) has been purified from liver, expressed in Escherichia coli, and purified as a fusion protein with glutathione S-transferase [PMID 7772607, 16460752].The protein, which forms a tightly packed dimer with no significant differences between the subunits, was crystalized and its structure resolved [PMID 16460752]. The enzyme had a specific activity of 64 U/mg protein, and it was at least 8-fold more active with NAD than with ANDP [PMID 7772607].
   enzyme: Glycerol-3-phosphate dehydrogenase [NAD+], cytoplasmic, encoded by GPD1
   follows step 2
2. an electron-transfer-related quinone + sn-glycerol-3-phosphate => dihydroxyacetone phosphate + an electron-transfer-related quinol (EC 1.1.5.3; RXN0-5260)
   enzyme: glycerol 3 phosphate dehydrogenase mitochondrial precursor, gene not recorded
   enzyme: glycerol-3-phosphate dehydrogenase, encoded by GPD2; cofactors: FAD; activated by Ca2+ (allosteric); evidence: experimental, PMID 8549872, 10954707. Note: This flavin-dependent dehydrogenase is tightly bound to the outer surface of the inner mitochondrial membrane. Together with the cytosolic enzyme EC 1.1.1.8, cytoplasmic glycerol-3-phosphate dehydrogenase (NAD+), this membrane-bound enzyme forms the glycerol-3-phosphate shuttle by which NADH produced in the cytosol, primarily from glycolysis, can be reoxidized to NAD+ by the mitochondrial electron transport chain [PMID 8579375]. The coordinated action of these two enzymes results in the transfer of two reducing equivalents from glycerol 3-phosphate to ubiquinone [PMID 9244403]. The enzyme is activated by calcium [PMID 8579375]. A cDNA encoding the human enzyme has been isolated [PMID 7821823]. Mammalian proteins have been isolated from rabbit [PMID 701295, 3576173], pig [PMID 6796038], and rat [PMID 3711123, 3134890], but the human enzyme has not been purified yet.

Genes (2): GPD1, GPD2

Identifier: PWY-6118
Synonyms: glycerol-3-P shuttle; G3P shuttle
Pathway class: Other
Evidence: computational, experimental
References: PMID 9559543, 9171333

Summary:
The rates of oxidation and reduction of NAD and NADH must be balanced for the continuation of both catabolism and anabolism. NADH, produced in the cytosol during glycolysis, needs to be oxidized to NAD+. The net NADH oxidation process in the cell occurs primarily via mitochondrial respiration. However, NADH cannot traverse the inner mitochondrial membrane [PMID 16661409]. Therefore, cytosolic reducing equivalents must be transferred to the mitochondria through metabolite shuttles that operate between the two compartments. One such shuttle is the glycerol-3-phosphate shuttle (G3P shuttle). This shuttle involves the combined actions of a cytoplasmic glycerol-3-phosphate dehydrogenase (NAD+) (EC 1.1.1.8) and a FAD-dependent mitochondrial glycerol-3-phosphate dehydrogenase (EC 1.1.5.3). The cytosolic enzyme consumes NADH during the conversion of glycerone phosphate to sn-glycerol 3-phosphate, which can pass through the permeable mitochondrial outer membrane. sn-glycerol 3-phosphate is then reoxidized to glycerone phosphate at the outer surface of the inner mitochondrial membrane by the mitochondrial FAD-dependent enzyme, which donates the electrons to the mitochondrial quinone pool. The glycerone phosphate is subsequently channeled back to the cytosol. The shuttle operates in yeast [PMID 9171333, 9559543], animals and plants [PMID 16415206].
